Curated chemical-gene interactions, Comparative Toxicogenomics Database
Organism: Mus musculus

The compound deficiency results in increased activity of protein:
- REN (PMID 23343681)

The compound results in decreased activity of protein:
- REN (PMID 23343681)

Interactions in context:
- the compound affects the reaction [CAV1 gene mutant form results in increased expression of NOS3 mRNA] (PMID 18178722)
- the compound affects the reaction [CAV1 gene mutant form results in increased expression of NOS3 protein] (PMID 18178722)
- the compound affects the reaction [CAV1 protein affects the susceptibility to Acetylcholine] (PMID 18178722)
- the compound affects the reaction [CAV1 protein results in increased susceptibility to Phenylephrine] (PMID 18178722)
- the compound affects the reaction [CAV1 protein results in increased susceptibility to Potassium Chloride] (PMID 18178722)
- CD38 gene mutant form promotes the reaction [the compound deficiency results in increased activity of REN protein] (PMID 23343681)
- NEDD4L gene mutant form results in increased susceptibility to the compound (PMID 23348737)
- [NEDD4L gene mutant form results in increased susceptibility to the compound] which results in increased abundance of Calcium (PMID 23348737)
- Thiazides inhibits the reaction [[NEDD4L gene mutant form results in increased susceptibility to the compound] which results in increased abundance of Calcium] (PMID 23348737)
- [the compound deficiency results in increased susceptibility to 1-Methyl-3-isobutylxanthine] which results in increased secretion of REN protein (PMID 10432392)
- [the compound deficiency results in increased susceptibility to Colforsin] which results in increased secretion of REN protein (PMID 10432392)
- [the compound deficiency results in increased susceptibility to Dinoprostone] which results in increased secretion of REN protein (PMID 10432392)
- [the compound deficiency results in increased susceptibility to Isoproterenol] which results in increased secretion of REN protein (PMID 10432392)

Effects on cell and tissue processes:
- [Dietary Fats co-treated with Dietary Sucrose co-treated with the compound co-treated with Cellulose deficiency co-treated with Folic Acid deficiency co-treated with Vitamin E deficiency co-treated with Vitamin D deficiency co-treated with Starch deficiency] affects regulation of DNA methylation, in Tail (PMID 27496716)
- [[Dietary Fats co-treated with Dietary Sucrose co-treated with the compound co-treated with Cellulose deficiency co-treated with Folic Acid deficiency co-treated with Vitamin E deficiency co-treated with Vitamin D deficiency co-treated with Starch deficiency] affects regulation of DNA methylation] which results in decreased methylation of ESR1 gene, in Tail (PMID 27496716)
- [[Dietary Fats co-treated with Dietary Sucrose co-treated with the compound co-treated with Cellulose deficiency co-treated with Folic Acid deficiency co-treated with Vitamin E deficiency co-treated with Vitamin D deficiency co-treated with Starch deficiency] affects regulation of DNA methylation] which results in increased methylation of IGF2 gene, in Tail (PMID 27496716)

Compound: Sodium, Dietary (MeSH D012982)
